Possible Homo sapiens genes, matched automatically to the figure's text: RPS13, PPA1, PRKAR2A, PRKAR2B, PRKACB, PRKAR1A, PHOX2A, PRKAR1B, PRKACG, PRKACA

Caption: Mechanism of the time-dependent activation of Phox2a by cAMP signaling. Phosphorylation of Ser206 (the major phosphorylation site, depicted by filled circle), Ser202, and Ser208 indicates the inactive state of Phox2a. Activation of the cAMP pathway mediates the dephosphorylation of Ser206 via an OA-sensitive phosphatase. Active Phox2a binds to HD site 3 of the p27Kip1 promoter and induces p27Kip1 transcription. Upon complete dephosphorylation of Ser202, Ser206, and Ser208, Phox2a-mediated transcription is terminated via a PKA-mediated phosphorylation of Phox2a Ser153. This represents a novel mechanism of transcription factor activation by the cAMP pathway. The same signal determines the onset and duration of Phox2a-mediated transcription with a built-in time delay.
Paper: Time-Dependent Activation of Phox2a by the Cyclic AMP Pathway Modulates Onset and Duration of p27Kip1 Transcription . Min Hwa Shin, et al. Mol Cell Biol. 2009 Sep;29(18):4878-4890. PMC2738275, FIG. 9
Pathway figure: Mechanism of the time-dependent activation of Phox2a by cAMP signaling
